epinecidin-1, Epinephelus coioides
Mus musculus, Comparative Toxicogenomics Database, MeSH C521392

Effects on cell and tissue processes:
- epinecidin-1, Epinephelus coioides results in decreased cellular metabolic process, in RAW 264.7 Cells (PMID 19007829)
- epinecidin-1, Epinephelus coioides results in decreased cellular metabolic process, in NIH 3T3 Cells (PMID 19007829)
- epinecidin-1, Epinephelus coioides results in decreased cellular metabolic process, in Hepatocytes, Cell Line (PMID 19007829)
- epinecidin-1, Epinephelus coioides results in increased cytolysis, in RAW 264.7 Cells (PMID 19007829)
